# ScrR - Shewanellaceae

Organism: Shewanellaceae
Source: RegPrecise 3
Regulator type: Transcription factor
Regulation mode: repressor
Genomes: Shewanella sp MR-4 (4 genes); Shewanella sp MR-7 (4 genes); Shewanella sp ANA-3 (4 genes); Shewanella frigidimarina NCIMB 400 (5 genes); Shewanella baltica OS155 (4 genes)
Most common sites: AACTTAATCGATTAAGTT, AACTTAATCGATTAAGAT, AACTTAATCGAATAAGTT, AACTTAATCGATTAAGTC

Regulated gene orthologs, most conserved first:
- scrP (Sucrose phosphorylase (EC 2.4.1.7)): 5 of 5 genomes (Shewmr4_0064, Shewmr7_0062, Shewana3_0066, Sfri_3990, Sbal_4288)
- scrT (Predicted sucrose permease, MFS family, FucP subfamily): 5 of 5 genomes (Shewmr4_0065, Shewmr7_0063, Shewana3_0067, Sfri_3989, Sbal_4287)
- omp(Scr) (Predicted sucrose-specific TonB-dependent receptor): 5 of 5 genomes (Shewmr4_0066, Shewmr7_0064, Shewana3_0068, Sfri_3988, Sbal_4286)
- scrK (Fructokinase (EC 2.7.1.4)): 5 of 5 genomes (Shewmr4_0067, Shewmr7_0065, Shewana3_0069, Sfri_3987, Sbal_4285)
- omp(Scr)2 (predicted sucrose-specific TonB-dependent receptor): 1 of 5 genomes (Sfri_4008)

Biological process: Sucrose utilization
Effector: Sucrose
Regulator family: LacI
